MNXR150577: cys-1D-myo-inositol 2-deoxy-D-glucopyranoside synthase

Reaction: diphosphate (MNXM11) + AMP (MNXM728294) + cys-1D-myo-inositol 2-deoxy-D-glucopyranoside (MNXM731587) = ATP (MNXM3) + 1D-myo-inositol 2-deoxy-D-glucopyranoside (MNXM727587) + L-cysteine (MNXM738068)
Not balanced or not checked.

The same reaction in each source database:
- ModelSEED rxn10813 (cys-1D-myo-inositol 2-deoxy-D-glucopyranoside synthase; CIGAMS): ATP + L-Cysteine + 1D-myo-inositol 2-deoxy-D-glucopyranoside = PPi + AMP + 2 H+ + cys-1D-myo-inositol 2-deoxy-D-glucopyranoside
